serine/threonine: Na symporter (Serine/threonine transporter sstT, sstT, UniProt P0AGE5)

Organism: Escherichia coli O157:H7

Function
Involved in sodium:dicarboxylate symporter activity. Involved in the import of serine and threonine into the cell, with the concomitant import of sodium (symport system).

Transport
L-Serine: Periplasmic Space => Cytosol (Active); transporter in Inner Membrane
L-Serine: Extracellular Space => Periplasmic Space; Sodium: Extracellular Space => Periplasmic Space; transporter in Outer Membrane
L-Serine: Periplasmic Space => Cytosol; Sodium: Periplasmic Space => Cytosol; transporter in Inner Membrane